Gene set: DEVOS_24H_M.PERSICAE-FEEDING_SALIVA-INFILTRATION_DN
Species: Arabidopsis thaliana
Database: PlantGSEA
Description: Down-regulated 24 hours after infiltration of M. persicae saliva and their expression profile after M. persicae feeding (Table S2 PubmedID:19558622)

Myzus persicae (green peach aphid) feeding on Arabidopsis thaliana induces a defence response, quantified as reduced aphid progeny production, in infested leaves but not in other parts of the plant. Similarly, infiltration of aphid saliva into Arabidopsis leaves causes only a local increase in aphid resistance. Further characterization of the defence-eliciting salivary components indicates that Arabidopsis recognizes a proteinaceous elicitor with a size between 3 and 10 kD. Genetic analysis using well-characterized Arabidopsis mutants shows that saliva-induced resistance against M. persicae is independent of the known defence signalling pathways involving salicylic acid, jasmonate and ethylene. Among 78 Arabidopsis genes that were induced by aphid saliva infiltration, 52 had been identified previously as aphid-induced, but few are responsive to the well-known plant defence signalling molecules salicylic acid and jasmonate. Quantitative PCR analyses confirm expression of saliva-induced genes. In particular, expression of a set of O-methyltransferases, which may be involved in the synthesis of aphid-repellent glucosinolates, was significantly up-regulated by both M. persicae feeding and treatment with aphid saliva. However, this did not correlate with increased production of 4-methoxyindol-3-ylmethylglucosinolate, suggesting that aphid salivary components trigger an Arabidopsis defence response that is independent of this aphid-deterrent glucosinolate
Authors: Liming Lai and Xijin Ge
Collection: Literature

Genes (47):
AT3G62820, TPPF, TPS1, AT2G47880, AT4G15830, PCB2, AT1G33080, AT3G48460, AT4G01460, AT5G20030, AT1G33811, AT3G17640, MPK19, AT1G60590, GER3, ENODL9, CDC20.1, AT3G42570, AT3G05730, AT5G51890, TPPE, AT1G23205, AT5G01015, EPR1, AT4G33760,
AT5G22340, AT1G49840, AT4G15680, BRL2, AT1G68500, AT2G28410, AT4G16447, AT5G07900, AT2G40480, HCF244, MYR2, NAS4, XTH31, AT1G06830, RLK, IRX12, AT5G24000, AT1G14345, AT1G63310, AT3G01060, AT5G25840, GLP10
